MNXR182670: sn-glycerol 3-phosphate:ubiquinone oxidoreductase

Reaction: ubiquinone-6 + sn-glycerol 3-phosphate = ubiquinol-6 + dihydroxyacetone phosphate
Mass and charge balanced.
Compounds:
- ubiquinone-6 (MNXM1371361; chebi:52971), C39H58O4, charge 0, SMILES COC1=C(OC)C(=O)C(C/C=C(\C)CC/C=C(\C)CC/C=C(\C)CC/C=C(\C)CC/C=C(\C)CCC=C(C)C)=C(C)C1=O
- sn-glycerol 3-phosphate (MNXM66; chebi:57597), C3H7O6P, charge -2, SMILES O=P([O-])([O-])OC[C@H](O)CO
- ubiquinol-6 (MNXM5319; chebi:52970), C39H60O4, charge 0, SMILES COC1=C(O)C(C)=C(C/C=C(\C)CC/C=C(\C)CC/C=C(\C)CC/C=C(\C)CC/C=C(\C)CCC=C(C)C)C(O)=C1OC
- dihydroxyacetone phosphate (MNXM77; chebi:57642), C3H5O6P, charge -2, SMILES O=C(CO)COP(=O)([O-])[O-]
EC numbers: 1.1.5.3 (glycerol-3-phosphate dehydrogenase); 1.1.99.5 (Transferred entry: 1.1.5.3)

The same reaction in each source database:
- MetaCyc RXN0-5258-Yeast (sn-glycerol 3-phosphate:ubiquinone oxidoreductase): ubiquinone-6 + sn-glycerol 3-phosphate => ubiquinol-6 + glycerone phosphate
- ModelSEED rxn38990 (Glycerol-3-phosphate dehydrogenase; RXN0-5258.w.chlamyexp.UBIQUINOL-30_UBIQUINONE-6): Glycerol-3-phosphate + Ubiquinone-6 = Glycerone-phosphate + Ubiquinol-6
